L-arginine biosynthesis in Bacillus subtilis (strain 168)

Class: Amino-acid biosynthesis

Regulator: Arginine repressor, gene argR (BSU24250), UniProt P17893
  Location: Cytoplasm
  Function: Represses the synthesis of biosynthetic enzymes and activates the arginine catabolism. Controls the transcription of the two operons rocABC and rocDEF.

Sub-pathway: L-ornithine and N-acetyl-L-glutamate from L-glutamate and N(2)-acetyl-L-ornithine (cyclic)
Step 1 of 1: Arginine biosynthesis bifunctional protein ArgJ, gene argJ (BSU11200), UniProt P36843, EC 2.3.1.35, 2.3.1.1
  N(2)-acetyl-L-ornithine + L-glutamate = N-acetyl-L-glutamate + L-ornithine [RHEA:15349]
  L-glutamate + acetyl-CoA = N-acetyl-L-glutamate + CoA + H(+) [RHEA:24292]
  Regulation: Feedback inhibition by L-arginine.
  Location: Cytoplasm
  Function: Catalyzes two activities which are involved in the cyclic version of arginine biosynthesis: the synthesis of N-acetylglutamate from glutamate and acetyl-CoA as the acetyl donor, and of ornithine by transacetylation between N(2)-acetylornithine and glutamate.
  Evidence for the pathway: by sequence model

Sub-pathway: N(2)-acetyl-L-ornithine from L-glutamate
Step 1 of 4: Arginine biosynthesis bifunctional protein ArgJ, gene argJ (BSU11200), UniProt P36843, EC 2.3.1.35, 2.3.1.1
  N(2)-acetyl-L-ornithine + L-glutamate = N-acetyl-L-glutamate + L-ornithine [RHEA:15349]
  L-glutamate + acetyl-CoA = N-acetyl-L-glutamate + CoA + H(+) [RHEA:24292]
  Regulation: Feedback inhibition by L-arginine.
  Location: Cytoplasm
  Function: Catalyzes two activities which are involved in the cyclic version of arginine biosynthesis: the synthesis of N-acetylglutamate from glutamate and acetyl-CoA as the acetyl donor, and of ornithine by transacetylation between N(2)-acetylornithine and glutamate.
  Evidence for the pathway: by sequence model
Step 2 of 4: Acetylglutamate kinase, gene argB (BSU11210), UniProt P68729, EC 2.7.2.8
  N-acetyl-L-glutamate + ATP = N-acetyl-L-glutamyl 5-phosphate + ADP [RHEA:14629]
  Location: Cytoplasm
  Function: Catalyzes the ATP-dependent phosphorylation of N-acetyl-L-glutamate.
  Evidence for the pathway: by sequence model
Step 3 of 4: N-acetyl-gamma-glutamyl-phosphate reductase, gene argC (BSU11190), UniProt P23715, EC 1.2.1.38
  N-acetyl-L-glutamate 5-semialdehyde + phosphate + NADP(+) = N-acetyl-L-glutamyl 5-phosphate + NADPH + H(+) [RHEA:21588]
  Location: Cytoplasm
  Evidence for the pathway: by sequence model
Step 4 of 4: Acetylornithine aminotransferase, gene argD (BSU11220), UniProt P36839, EC 2.6.1.11
  N(2)-acetyl-L-ornithine + 2-oxoglutarate = N-acetyl-L-glutamate 5-semialdehyde + L-glutamate [RHEA:18049]
  Cofactors: pyridoxal 5'-phosphate
  Location: Cytoplasm
  Evidence for the pathway: by sequence model

Sub-pathway: carbamoyl phosphate from bicarbonate
Step 1 of 1: Carbamoyl phosphate synthase arginine-specific small chain, gene carA (BSU11230), UniProt P36838, EC 6.3.5.5
  hydrogencarbonate + L-glutamine + 2 ATP + H2O = carbamoyl phosphate + L-glutamate + 2 ADP + phosphate + 2 H(+) [RHEA:18633]
  L-glutamine + H2O = L-glutamate + NH4(+) [RHEA:15889]
  Evidence for the pathway: by sequence model
Step 1 of 1: Carbamoyl phosphate synthase arginine-specific large chain, gene carB (BSU11240), UniProt P18185, EC 6.3.4.16, 6.3.5.5
  hydrogencarbonate + L-glutamine + 2 ATP + H2O = carbamoyl phosphate + L-glutamate + 2 ADP + phosphate + 2 H(+) [RHEA:18633]
  hydrogencarbonate + NH4(+) + 2 ATP = carbamoyl phosphate + 2 ADP + phosphate + 2 H(+) [RHEA:18029]
  Cofactors: Mg(2+), Mn(2+)
  Evidence for the pathway: by sequence model
Step 1 of 1: Carbamoyl phosphate synthase pyrimidine-specific large chain, gene pyrAB (BSU15520), UniProt P25994, EC 6.3.4.16, 6.3.5.5
  hydrogencarbonate + L-glutamine + 2 ATP + H2O = carbamoyl phosphate + L-glutamate + 2 ADP + phosphate + 2 H(+) [RHEA:18633]
  hydrogencarbonate + NH4(+) + 2 ATP = carbamoyl phosphate + 2 ADP + phosphate + 2 H(+) [RHEA:18029]
  Cofactors: Mg(2+), Mn(2+)
  Evidence for the pathway: by sequence model

Sub-pathway: L-arginine from L-ornithine and carbamoyl phosphate
Step 1 of 3: Ornithine carbamoyltransferase, gene argF (BSU11250), UniProt P18186, EC 2.1.3.3
  carbamoyl phosphate + L-ornithine = L-citrulline + phosphate + H(+) [RHEA:19513]
  Location: Cytoplasm
Step 2 of 3: Argininosuccinate synthase, gene argG (BSU29450), UniProt O34347, EC 6.3.4.5
  L-citrulline + L-aspartate + ATP = 2-(N(omega)-L-arginino)succinate + AMP + diphosphate + H(+) [RHEA:10932]
  Location: Cytoplasm
  Evidence for the pathway: by sequence model
Step 3 of 3: Argininosuccinate lyase, gene argH (BSU29440), UniProt O34858, EC 4.3.2.1
  2-(N(omega)-L-arginino)succinate = fumarate + L-arginine [RHEA:24020]
  Location: Cytoplasm
  Evidence for the pathway: by sequence model
